Pathway: L-histidine degradation into L-glutamate
Organism: Klebsiella variicola (strain 342) (Klebsiella pneumoniae)

Class: Amino-acid degradation

Sub-pathway: N-formimidoyl-L-glutamate from L-histidine
Step 1 of 3: Histidine ammonia-lyase, gene hutH (KPK_3777), UniProt B5XZ79, EC 4.3.1.3
  L-histidine = trans-urocanate + NH4(+) [RHEA:21232]
  Location: Cytoplasm
  Evidence for the pathway: by sequence model
Step 2 of 3: Urocanate hydratase, gene hutU (KPK_3778), UniProt B5XZ80, EC 4.2.1.49
  4-imidazolone-5-propanoate = trans-urocanate + H2O [RHEA:13101]
  Cofactors: NAD(+)
  Location: Cytoplasm
  Function: Catalyzes the conversion of urocanate to 4-imidazolone-5-propionate.
  Evidence for the pathway: by sequence model
Step 3 of 3: Imidazolonepropionase, gene hutI (KPK_3781), UniProt B5XZ83, EC 3.5.2.7
  4-imidazolone-5-propanoate + H2O = N-formimidoyl-L-glutamate [RHEA:23660]
  Cofactors: Zn(2+), Fe(3+)
  Location: Cytoplasm
  Evidence for the pathway: by sequence model

Sub-pathway: L-glutamate from N-formimidoyl-L-glutamate (hydrolase route)
Step 1 of 1: Formimidoylglutamase, gene hutG (KPK_3780), UniProt B5XZ82, EC 3.5.3.8
  N-formimidoyl-L-glutamate + H2O = formamide + L-glutamate [RHEA:22492]
  Cofactors: Mn(2+)
  Evidence for the pathway: by sequence model
